Pregnenolone
Macaca mulatta, Comparative Toxicogenomics Database, MeSH D011284

Interactions in context:
- CYP17A1 protein results in increased hydroxylation of Pregnenolone (PMID 15459122)
